(+)-Xylose (cpd28748) in ModelSEED biochemistry

formula C5H10O5, charge 0, mass 150.131

Synonyms: (D)-Xylose; D-Xyl; D-Xylose; Wood sugar; aldehydo-D-xylose

Formed in:
- (+)-Xylose [outside] <=> (+)-Xylose [inside] (rxn28577)